Caption: Metabolic pathway analysis of VBNC E. coli O157:H7 cells. (+) represents upregulated proteins, and (−) represents downregulated proteins.
Paper: Transcriptomic Analysis of Viable but Non-Culturable Escherichia coli O157:H7 Formation Induced by Low Temperature. Junliang Zhong, et al. Microorganisms. 2019 Dec;7(12):634. PMC6955965, F4
Pathway figure: Metabolic pathway analysis of VBNC E
